Caption: Proposed mechanisms of therapeutic effect of EP against elastase-induced lung injury. a) EP downregulates HMGB1 expression and moderately activates intracellular ROS and MAPK/ERK pathway, thereby initiating wound healing process. b) Nic, which inhibits intracellular ROS and deactivates the MAPK/ERK pathway, does not exhibit a positive therapeutic effect
Paper: Ethyl Pyruvate Promotes Wound Healing in Elastase-Induced Lung Injury in Mice as Assessed by Hyperpolarized 129Xe Magnetic Resonance Imaging. Atsuomi Kimura, et al. Mol Imaging Biol. 2025 Dec 10;28(1). PMC12966195, F6
Pathway figure: Proposed mechanisms of therapeutic effect of EP against elastase-induced lung injury
